# The Lysosomal Cystine Transporter (LCT) Family (TC 2.A.43)

Transporter Classification Database family. Class 2: Electrochemical Potential-driven Transporters; subclass 2.A: Porters (uniporters, symporters, antiporters). Superfamily: Transporter-Opsin-G protein-coupled receptor (TOG) Superfamily. 33 transport systems.

2.A.43.1.1  Lysosomal cystine transporter, cystinosin (CTNS) of 267 aas and 7 TMSs. It uses a cystine:H+ symport mechanism. H+ binds to an aspartate residue in one of the two PQ-loops (Ruivo et al., 2012). Several mutations in the CTNS gene gives rise to ocular cystinosis (Browning et al. 2019). Microvesicle delivery of cystinosin to ex vivo corneal keratocytes (corneal fibroblasts) corrects the cystine transport defect and prevents the accumulation of lysosomal cystine (Thoene et al. 2020). Impaired transport of cystine out of lysosomes is associated with mutations in transmembrane domains of cystinosin, resulting from loss of its activity (Chkioua et al. 2022). Cystinosis is characterized by early-onset chronic kidney failure and progressive development of extra-renal complications (Taranta et al. 2021). There is residual cystine transport activity for specific infantile and juvenile CTNS mutations (Medaer et al. 2024). Cystinosin uses the proton gradient to drive cystine export into the cytoplasm via a known mechanism (Löbel et al. 2022). Cystinosin is involved in Na+/H+ Exchanger 3 (TC# 2.A;36;1;13) trafficking in proximal tubular cells sheds new insights in the renal Fanconi syndrome in cystinosis (Khare et al. 2025). A novel mechanism for tubular injury in nephropathic cystinosis has been reported (Sur et al. 2025).
Example: Cystinosin or CTNS of Homo sapiens [Animals (homologues in plants and fungi)]
Substrates: hydron, cystine
Protein: CTNS (O60931) - Cystinosin - Homo sapiens (Human) - 7 TMS - Lysosome membrane / Multi-pass membrane protein
OMIM: 219750, 219800, 219900, 606272
PMIDs: 9537412, 10673275, 14702039, 16625196, 15489334, 10068513, 10571941, 9792862, 10482956, 10444339, 10556299, 12442267

2.A.43.1.2  Cystinosin homolog of 397 aas and 7 TMSs.
Example: CG17119 of Drosophila melanogaster [Animals]
Substrates: hydron, cystine
Protein: Ctns (Q9VCR7) - Cystinosin - Drosophila melanogaster (Fruit fly) - 7 TMS - Lysosome membrane / Multi-pass membrane protein
PMIDs: 10731132, 12537572, 12537569, 17893096

2.A.43.1.3  The ERD-1 suppressor, ERS1
Example: ERS1 of Saccharomyces cerevisiae (P17261) [Yeast]
Protein: ERS1 (P17261) - Cystine transporter - Saccharomyces cerevisiae (strain ATCC 204508 / S288c) (Baker's yeast) - 7 TMS - Endosome membrane / Multi-pass membrane protein
PMIDs: 2186379, 1574125, 15885099

2.A.43.1.4  Cystinosin homolog of 270 aas and 6 or 7 TMSs uses the proton gradient to drive cystine export from the lysosome into the cytoplasm. Löbel et al. 2022 presented the crystal structures of cystinosin from Arabidopsis thaliana in both apo and cystine bound states. They establish a mechanism for cystine recognition and proton coupled transport. Mutational mapping and functional characterisation of human cystinosin provided a framework for understanding the molecular impact of disease-causing mutations.
Example: At5g40670 of Arabidopsis thaliana [Plants]
Substrates: hydron, cystine
Protein: At5g40670 (P57758) - Cystinosin homolog - Arabidopsis thaliana (Mouse-ear cress) - 7 TMS - Lysosome membrane / Multi-pass membrane protein
PMIDs: 9628582, 14593172

2.A.43.1.5  Lysosomal cystine transporter of 261 aas and 7 TMSs.
Example: Cystine transporter of Planoprotostelium fungivorum [Eukaryota, Amoebozoa]
Substrates: hexose

2.A.43.1.6  Cystinosin of 355 aas and 7 TMSs.
Example: Cystinosin of Planoprotostelium fungivorum
Substrates: cystine
Protein: PRP86758 - PRP86758.1 hypothetical protein PROFUN_02907 - Planoprotostelium fungivorum - 7 TMS

2.A.43.2.1  The lysosomal lysine-arginine transporter, LAAT1, SLC66A1, PQ-loop repeat containing protein 2 (PQLC2) (291 aas; 7 TMSs). Also transports L-histidine, L-ornithine, the mixed disulfide of cysteine-cysteamine, a lysine analogue, as well as canavanine, a toxic arginine analogue. Cysteamine is used in the treatment of cystinosis (Liu et al., 2012; Jézégou et al. 2012).
Example: PQLC2 of Homo sapiens (Q6ZP29) [Animals]
Substrates: cysteamine, lysine, L-ornithine, L-canavanine, cysteine, arginine
Protein: SLC66A1 (Q6ZP29) - Lysosomal amino acid transporter 1 homolog - Homo sapiens (Human) - 7 TMS - Membrane / Multi-pass membrane protein

2.A.43.2.2  The lysosomal lysine-arginine transporter, LAAT1, PQ-loop superfamily member (qx42 gene product; 310aas; 7 TMSs) (Liu et al., 2012).
Example: LAAT1 of Caenorhabditis elegans (Q95XZ6) [Animals]
Substrates: Lys-Arg
Protein: laat-1 (Q95XZ6) - Lysosomal amino acid transporter 1 - Caenorhabditis elegans - 7 TMS

2.A.43.2.3  Vacuolar (lysosomal) cationic amino acid transporter (YOL092W) (308aas; 7 TMSs), LAAT1. Involved in cationic amino acid homeostasis (Jézégou et al. 2012). It may function as an amino acid exporter of cationic amino acids from the vacuole. The vacuole-associated Rsp5 ubiquitin ligase uses a TMS in the substrate adaptor Ssh4 to recognize membrane helices in Ypq1, which targets this lysine transporter for lysosomal degradation during lysine starvation (Zhang and Ye 2021).
Example: LAAT1 of Saccharomyces cerevisiae (Q12010) [Yeast]
Substrates: polar amino acid
Protein: YPQ1 (Q12010) - Vacuolar lysine transporter YPQ1 - Saccharomyces cerevisiae (strain ATCC 204508 / S288c) (Baker's yeast) - 7 TMS - Vacuole membrane / Multi-pass membrane protein

2.A.43.2.4  PQ-loop repeat protein (320aas; 7 TMSs)
Example: PQLR protein Entamoeba histolyticus (C4LT11) [Amoebozoa]
Substrates: cystine
Protein: C4LT11 - PQ loop repeat protein - Entamoeba histolytica - 7 TMS

2.A.43.2.5  PQ-loop repeat protein (288aas; 7 TMSs)
Example: PQLR protein of Arabidopsis thaliana (O49437) [Plants]
Substrates: cystine
Protein: AT4G20100 (O49437) - PQ-loop repeat-containing protein - Arabidopsis thaliana (Mouse-ear cress) - 7 TMS

2.A.43.2.6  7 TMS protein 1 (319aas; 7 TMSs)
Example: 7 TMS protein of Giardia lamblia (E1F7I8) [Diplomonadida]
Protein: E1F7I8 - Seven transmembrane protein 1 - Giardia intestinalis (strain P15) - 7 TMS

2.A.43.2.7  Probable vacuolar (lysosomal) cationic amino acid exporter, RTC2 (Ypq3; Ybr147). Involved in amino acid homeostasis. Up-regulated by addition of ammonia or amino acids to a nitrogen-depleted medium (Jézégou et al. 2012). Resistant to fluconazole. Increased resistance to caspofungin. Suppresses CDC13-1 temperature sensitivity.
Example: RTC2 of Saccharomyces cerevisiae [Yeast]
Substrates: polar amino acid
Protein: RTC2 (P38279) - Vacuolar histidine transporter YPQ3 - Saccharomyces cerevisiae (strain ATCC 204508 / S288c) (Baker's yeast) - 7 TMS - Mitochondrion membrane / Multi-pass membrane protein

2.A.43.2.8  Vacuolar (lysosomal) putative cationic amino acid exporter, Ypq2 (Ydr352); involved with cationic amino acid homeostasis (Jézégou et al. 2012).
Example: Ypq2 of Saccharomyces cerevisiae [Yeast]
Substrates: polar amino acid
Protein: YPQ2 (Q06328) - Vacuolar arginine/histidine antiporter YPQ2 - Saccharomyces cerevisiae (strain ATCC 204508 / S288c) (Baker's yeast) - 7 TMS - Vacuole membrane / Multi-pass membrane protein

2.A.43.2.9  PQ loop protein of 384 aas and 7 (3 + 4) TMSs
Example: PQ-loop protein of Populus trichcarpa
Substrates: cystine
Protein: U5G8H3 - PQ-loop repeat family protein - Populus trichocarpa (Western balsam poplar) - 7 TMS

2.A.43.2.10  The probable vacuolar amino acid transporter YPQ1 of 381 aas and 6 TMSs.
Example: Ypq1 of Sesamum indicum
Substrates: alpha-amino acid
Protein: XP_011083744 - XP_011083744.1 probable vacuolar amino acid transporter YPQ1 isoform X1 - Sesamum indicum - 6 TMS

2.A.43.2.11  The probable vacuolar amino acid transporter Ypq1 of 381 aas and 6 TMSs
Example: Ypq1 of Gossypium raimondii].
Substrates: alpha-amino acid
Protein: XP_012469478 - XP_012469478.1 PREDICTED: probable vacuolar amino acid transporter YPQ1 - Gossypium raimondii - 6 TMS

2.A.43.2.12  Uncharacterized protein of 282 aas and 7 (3 + 4) TMSs.
Example: UP of Gossypium raimondii
Protein: CDP07574 - CDP07574.1 unnamed protein product - Coffea canephora - 7 TMS

2.A.43.2.13  Cdc50 supressor, CSF1 of 405 aas and 7 TMSs. Appears to function as a phospholipid flippase or to regulate PL flipping in endosomes or late golgi vesicles (Yamamoto et al. 2017).
Example: CSF1 of Saccharomyces cerevisiae
Substrates: phospholipid
Protein: ANY1 (Q03687) - Scramblase ANY1 - Saccharomyces cerevisiae (strain ATCC 204508 / S288c) (Baker's yeast) - 7 TMS - Membrane / Multi-pass membrane protein

2.A.43.2.14  Uncharacterized PQ loop repeat protein of 228 aas and 6 TMSs.
Example: UP of Entamoeba histolytica
Protein: C4LSG6 - PQ loop repeat protein - Entamoeba histolytica - 6 TMS

2.A.43.2.15  PQ loop C1 (PQLC1; SLC66A2) protein of 271 aas and 7 TMSs in a 3 + 4 TMS arrangement. It probably transports a variety of amino acids and their derivatives as does PQLC2 (TC# 2.A.43.2.1).
Example: PQLC2 of Homo sapiens
Protein: SLC66A2 (Q8N2U9) - Solute carrier family 66 member 2 - Homo sapiens (Human) - 7 TMS - Membrane / Multi-pass membrane protein

2.A.43.2.16  PQLC2L or SLC66A11L or 304 aas and 7 TMSs.
Example: PQLC2L of Gallus gallus (chicken)
Protein: E1C8D5 - Uncharacterized protein - Gallus gallus (Chicken) - 7 TMS - Membrane / Multi-pass membrane protein

2.A.43.3.1  The Lec15/Lec35 suppressor, SL15, MPDU1 or SLC66A5, of 247 aas and probably 7 TMSs. It is a suppressor of the Lec15 and Lec35 glycosylation mutations (Ware and Lehrman 1998). The human ortholog is 89% identical to this protein. This protein may be required for normal utilization of mannose-dolichol phosphate (Dol-P-Man) in the synthesis of N-linked and O-linked oligosaccharides and GPI anchors.
Example: SL15 of Cricetulus griseus [Animals]
Substrates: cystine
Protein: MPDU1 (Q60441) - Mannose-P-dolichol utilization defect 1 protein - Cricetulus griseus (Chinese hamster) (Cricetulus barabensis griseus) - 5 TMS - Membrane / Multi-pass membrane protein
PMIDs: 8663248, 12755100

2.A.43.3.2  PQ-loop-containing protein 3 (PQLC3) of 202 aas and 7 closely spaced TMSs. It may play a role in gestational diabetes mellitus (Li et al. 2021). It may also function in tumor mutation burden for predicting lymph node metastasis in breast cancer (Wang et al. 2021).
Example: PQLC3 of Mus musculus (Q8C6U2) [Animals]
Substrates: cystine
Protein: Slc66a3 (Q8C6U2) - Solute carrier family 66 member 3 - Mus musculus (Mouse) - 7 TMS - Membrane / Multi-pass membrane protein

2.A.43.4.1  Uncharacterized protein C4C5.03YeastSPAC4C5.03 of Schizosaccharomyces pombe
Protein: SPAC4C5.03 (O14166) - Uncharacterized protein C4C5.03 - Schizosaccharomyces pombe (strain 972 / ATCC 24843) (Fission yeast) - 7 TMS - Membrane / Multi-pass membrane protein
PMIDs: 11859360

2.A.43.4.2  Uncharacteerized protein of 308 aas and 7 TMSs.
Example: UP of Entamoeba histolytica
Protein: C4M161 - PQ loop repeat protein - Entamoeba histolytica - 7 TMS

2.A.43.4.3  Uncharacterized protein of 363 aas and 8 TMSs.
Example: UP of Entamoeba histolytica
Protein: C4LVU2 - PQ loop repeat protein - Entamoeba histolytica - 8 TMS

2.A.43.5.1  Transmembrane protein 44, TMEM44, of 475 aas and 7 TMSs in a 1 + 2 + 2 + 2 TMS arrangement. TMEM44, as a novel prognostic marker for kidney renal clear cell carcinoma, is associated with tumor invasion, migration and immune infiltration (Tian et al. 2023).
Example: TMEM44 of Homo sapiens
Protein: TMEM44 (Q2T9K0) - Transmembrane protein 44 - Homo sapiens (Human) - 7 TMS - Membrane / Multi-pass membrane protein

2.A.43.5.2  Uncharacterized protein of 358 aas and 5 N-terminal TMSs.
Example: UP of Austrofundulus limnaeus
Protein: XP_013855310.1 - PREDICTED: uncharacterized protein LOC106511105 - Austrofundulus limnaeus - 5 TMS

2.A.43.5.3  TMEM44 isoform X5 of 360 aas and 7 TMSs in a 1 + 5 + 1 TMS arrangement.
Example: TMEM44 of Gadus chalcogrammus (walleye pollock)
Protein: XP_056460074.1 - transmembrane protein 44 isoform X5 - Gadus chalcogrammus - 6 TMS

2.A.43.5.4  TMEM44 Isooform 5 of 378 aas and 4 - 6 N-terminal TMSs.
Example: TMEM44 of Pseudochaenichthys georgianus (South Georgia icefish)
Protein: XP_033936387.1 - transmembrane protein 44 isoform X5 - Pseudochaenichthys georgianus - 4 TMS

2.A.43.5.5  TMEM43 isoform X6 of 399 aas and 7 TMSs in a 4 + 3 arrangement near the N-terminus of the protein. The TMEM43 protein has been reported to exhibit ion channel activity (Kang and Lee 2024).
Example: TMEM43 of Doryrhamphus excisus (bluestripe pipefish)
Protein: XP_057929687.1 - transmembrane protein 44 isoform X6 - Doryrhamphus excisus - 7 TMS

2.A.43.5.6  Uncharacterized protein isoform X1 of 543 aas and 7 TMSs in a 3 + 1 + 3 TMS arrangement.
Example: UP of Acanthaster planci (crown-of-thorns starfish)
Protein: XP_022090483.1 - uncharacterized protein LOC110979195 isoform X1 - Acanthaster planci - 7 TMS